# hsa-miR-758-3p

Organism: Homo sapiens
Source: miRTarBase
Content: experimentally tested microRNA to target interactions; genes are those of the organism named

Repressed targets with strong evidence (2):
- TLR3 (toll like receptor 3): Luciferase reporter assay, Western blot, qRT-PCR (site aaugauuauauucuaUCACAAu); PMID 25008898
- TLR7 (toll like receptor 7): Luciferase reporter assay, Western blot, qRT-PCR (site auUUAAUCAAUAAGGGUCACAAa); PMID 25008898

Weak evidence from HITS-CLIP, PMID 19536157 (3):
BTNL3, SLC4A1AP, SOX17

Weak evidence from HITS-CLIP, PMID 23824327 (14):
- A1CF (APOBEC1 complementation factor)
- CCDC39 (coiled-coil domain 39 molecular ruler complex subunit)
- EIF2S3 (eukaryotic translation initiation factor 2 subunit gamma)
- IRX2 (iroquois homeobox 2)
- KRABD3 (KRAB domain containing 3)
- LHFPL2 (LHFPL tetraspan subfamily member 2)
- PRRG3 (proline rich and Gla domain 3)
- SLC1A1 (solute carrier family 1 member 1)
- SMNDC1 (survival motor neuron domain containing 1)
- SNTN (sentan, cilia apical structure protein)
- TG (thyroglobulin)
- TNFRSF13C (TNF receptor superfamily member 13C)
- WSCD2 (WSC domain sialate O sulfotransferase 2)
- ZDHHC5 (zDHHC palmitoyltransferase 5)

Weak evidence from HITS-CLIP, PMID 27418678 (6):
- MMAB (metabolism of cobalamin associated B)
- PRELID2 (PRELI domain containing 2)
- RPS6KA6 (ribosomal protein S6 kinase A6)
- SIT1 (signaling threshold regulating transmembrane adaptor 1)
- CHRDL1 (chordin like 1)
- CLDN19 (claudin 19)

Weak evidence from HITS-CLIP, PMID 28735896 (1):
CSNK1G1

Weak evidence from PAR-CLIP, PMID 20371350 (4):
LRIG2 SMIM13 TFDP1 ZNF181

Weak evidence from PAR-CLIP, PMID 21572407 (5):
- ATXN1 (ataxin 1)
- HSPA13 (heat shock protein family A (Hsp70) member 13)
- MDM2 (MDM2 proto-oncogene)
- SUN2 (Sad1 and UNC84 domain containing 2)
- TACC1 (transforming acidic coiled-coil containing protein 1)

Weak evidence from PAR-CLIP, PMID 22012620 (3):
CNKSR2, RORA, LINC02873

Weak evidence from PAR-CLIP, PMID 22100165 (3):
- AKR7A2 (aldo-keto reductase family 7 member A2)
- CD248 (CD248 molecule)
- TMEM70 (transmembrane protein 70)

Weak evidence from PAR-CLIP, PMID 23446348 (2):
COL4A1, WTAP

Weak evidence from PAR-CLIP, PMID 23592263 (8):
WEE1, RNF41, SEC24A, GRPEL2, TSC22D2, ARPP19, NAV1, HMGA1

Weak evidence from PAR-CLIP, PMID 24398324 (4):
- NCOA3 (nuclear receptor coactivator 3)
- RAB25 (RAB25, member RAS oncogene family)
- RBM12B (RNA binding motif protein 12B)
- TJAP1 (tight junction associated protein 1)

Weak evidence from PAR-CLIP, PMID 27292025 (3):
MEAF6, CAPRIN1, ERGIC1
